The cross-talk between IKK family members in the MyD88 signaling pathway
The TRAF-associated protein TANK facilitates cross-talk within the IκB kinase family during Toll-like receptor signaling. Kristopher Clark, et al. Proc Natl Acad Sci U S A. 2011 Oct 11;108(41):17093-17098. PMC3193242, F7

Model for the cross-talk between IKK family members in the MyD88 signaling pathway. K63-pUb chains formed by TRAF6 in response to IL-1 or TLR stimulation bind to TAB2/3–TAK1 and IKKα/β–NEMO–TANK–TBK1/IKKε complexes enabling the sequential activation of the canonical IKKs by TAK1 and then the activation of the IKK-related kinases by the canonical IKKs and by autoactivation, as discussed in the text. The IKK-related kinases then negatively regulate the canonical IKKs by phosphorylating sites that inhibit activity.

Candidate Mus musculus genes, from OCR of the figure and alias matching: Traf6, Tab2, Tab3, Tank, Tbk1
